progesterone,NADPH-hemoprotein reductase:oxygen oxidoreductase (21-hydroxylating)
KEGG reaction R02213

[Equation]
Progesterone + [Reduced NADPH---hemoprotein reductase] + Oxygen <=> 11-Deoxycorticosterone + [Oxidized NADPH---hemoprotein reductase] + H2O

[Compounds]
H2O (C00001, H2O)
Oxygen (C00007, O2)
Progesterone (C00410, C21H30O2)
[Reduced NADPH---hemoprotein reductase] (C03024)
[Oxidized NADPH---hemoprotein reductase] (C03161)
11-Deoxycorticosterone (C03205, C21H30O3)

[Substrate-product pairs]
Progesterone / 11-Deoxycorticosterone (RC00157)

[Pathways]
Steroid hormone biosynthesis (map00140)
Metabolic pathways (map01100)

[Modules]
C21-Steroid hormone biosynthesis, progesterone => corticosterone/aldosterone (M00108)

[Enzymes]
1.14.99.11 estradiol 6beta-monooxygenase (EC 1.14.14.16)

[Orthologs]
steroid 21-monooxygenase (CYP21A, K00513): human CYP21A2

[Cross-references]
RHEA: 50307
